Transcriptomic Immune Response of the Cotton Stainer Dysdercus fasciatus to Experimental Elimination of Vitamin-Supplementing Intestinal Symbionts
Transcriptomic Immune Response of the Cotton Stainer Dysdercus fasciatus to Experimental Elimination of Vitamin-Supplementing Intestinal Symbionts. Eugen Bauer, et al. PLoS One. 2014;9(12):e114865. PMC4260922, F2

Detected transcripts for the different immune pathways are indicated in solid boxes, relevant proteins in the pathway that were not found are depicted in dashed boxes. Transcripts with more than twofold changes in expression between symbiotic and aposymbiotic bugs are indicated by arrows (red = up-regulated in aposymbiotic bugs, blue = down-regulated in aposymbiotic bugs).

Possible Homo sapiens genes, matched automatically to the figure's text: MYD88, STAM, ECSIT
